# Phosducin (gene PDC, UniProt P20941, HMDBP08157, locus 1q25.2); also called 33 kDa phototransducing protein, PHD, Protein MEKA

Organism: Homo sapiens
Location: Cytoplasm; cytosol; Cell projection; cilium; photoreceptor outer segment; Photoreceptor inner segment
General function: Involved in phospholipase inhibitor activity
Specific function: May participate in the regulation of visual phototransduction or in the integration of photoreceptor metabolism

## Associated metabolites
Cyclic AMP; Guanosine triphosphate

## References
PMID 16710414, PMID 2210381, PMID 2383274